Malonyl-CoA biosynthesis in Yersinia pseudotuberculosis serotype O:3 (strain YPIII)

Class: Lipid metabolism

Sub-pathway: malonyl-CoA from acetyl-CoA
Step 1 of 1: Acetyl-coenzyme A carboxylase carboxyl transferase subunit alpha, gene accA (YPK_1082), UniProt B1JQH6, EC 2.1.3.15
  N(6)-carboxybiotinyl-L-lysyl-[protein] + acetyl-CoA = N(6)-biotinyl-L-lysyl-[protein] + malonyl-CoA [RHEA:54728]
  Location: Cytoplasm
  Evidence for the pathway: by sequence model
Step 1 of 1: Acetyl-coenzyme A carboxylase carboxyl transferase subunit beta, gene accD (YPK_1531), UniProt B1JGI4, EC 2.1.3.15
  N(6)-carboxybiotinyl-L-lysyl-[protein] + acetyl-CoA = N(6)-biotinyl-L-lysyl-[protein] + malonyl-CoA [RHEA:54728]
  Cofactors: Zn(2+)
  Location: Cytoplasm
  Function: Component of the acetyl coenzyme A carboxylase (ACC) complex. Biotin carboxylase (BC) catalyzes the carboxylation of biotin on its carrier protein (BCCP) and then the CO(2) group is transferred by the transcarboxylase to acetyl-CoA to form malonyl-CoA.
  Evidence for the pathway: by sequence model
